# microsomal epoxide hydrolase
EC 3.3.2.9
Class: Hydrolases > Acting on ether bonds > Ether hydrolases
Systematic name: cis-stilbene-oxide hydrolase
Also called: microsomal oxirane/oxetane hydrolase; epoxide hydratase (ambiguous); microsomal epoxide hydratase (ambiguous); epoxide hydrase; microsomal epoxide hydrase; arene-oxide hydratase (ambiguous); benzo[a]pyrene-4,5-oxide hydratase; benzo(a)pyrene-4,5-epoxide hydratase; aryl epoxide hydrase (ambiguous); cis-epoxide hydrolase; mEH; EPHX1 (gene name)

## Reaction
(1) cis-stilbene oxide + H2O = (1R,2R)-1,2-diphenylethane-1,2-diol
(2) 1-(4-methoxyphenyl)-N-methyl-N-[(3-methyloxetan-3-yl)methyl]methanamine + H2O = 2-({[(4-methoxyphenyl)methyl](methyl)amino}methyl)-2-methylpropane-1,3-diol

## Reactions in KEGG
(1R,2S)-Naphthalene 1,2-oxide + H2O <=> 1,2-Dihydronaphthalene-1,2-diol (R07013)
(1S,2R)-Naphthalene 1,2-oxide + H2O <=> 1,2-Dihydronaphthalene-1,2-diol (R07014)
1-Nitronaphthalene-5,6-oxide + H2O <=> 1-Nitro-5,6-dihydroxy-dihydronaphthalene (R07027)
Bromobenzene-3,4-oxide + H2O <=> Bromobenzene-3,4-dihydrodiol (R07071)
Bromobenzene-2,3-oxide + H2O <=> Bromobenzene-2,3-dihydrodiol (R07072)
Benzo[a]pyrene-7,8-oxide + H2O <=> Benzo[a]pyrene-7,8-dihydrodiol (R07082)
Aflatoxin B1-exo-8,9-epoxide + H2O <=> Aflatoxin B1 diol (R09410)
1a,11b-Dihydro-4,9-dimethylbenz[a]anthra[3,4-b]oxirene + H2O <=> trans-3,4-Dihydro-3,4-dihydroxy-7,12-dimethylbenz[a]anthracene (R09417)
7,12-Dimethylbenz[a]anthracene 5,6-oxide + H2O <=> trans-5,6-Dihydro-5,6-dihydroxy-7,12-dimethylbenz[a]anthracene (R09443)
cis-Stilbene oxide + H2O <=> (+)-(1R,2R)-1,2-Diphenylethane-1,2-diol (R07627)
1-(4-Methoxyphenyl)-N-methyl-N-[(3-methyloxetan-3-yl)methyl]methanamine + H2O <=> 2-({[(4-Methoxyphenyl)methyl](methyl)amino}methyl)-2-methylpropane-1,3-diol (R11930)

## Substrates
cis-stilbene oxide; H2O; 1-(4-methoxyphenyl)-N-methyl-N-[(3-methyloxetan-3-yl)methyl]methanamine

## Products
(1R,2R)-1,2-diphenylethane-1,2-diol; 2-({[(4-methoxyphenyl)methyl](methyl)amino}methyl)-2-methylpropane-1,3-diol

## Pathways
Metabolism of xenobiotics by cytochrome P450 (map00980)

## Comment
This is a key hepatic enzyme that catalyses the hydrolytic ring opening of oxiranes (epoxides) and oxetanes to give the corresponding diols. The enzyme is involved in the metabolism of numerous substrates including the stereoselective hydrolytic ring opening of 7-oxabicyclo[4.1.0]hepta-2,4-dienes (arene oxides) to the corresponding trans-dihydrodiols. The reaction proceeds via a triad mechanism and involves the formation of an hydroxyalkyl-enzyme intermediate. Five epoxide-hydrolase enzymes have been identified in vertebrates to date: EC 3.3.2.6 (leukotriene-A4 hydrolase), EC 3.3.2.7 (hepoxilin-epoxide hydrolase), EC 3.3.2.9 (microsomal epoxide hydrolase), EC 3.3.2.10 (soluble epoxide hydrolase) and EC 3.3.2.11 (cholesterol-5,6-oxide hydrolase).

## Orthologs
microsomal epoxide hydrolase (EPHX1, K01253): human EPHX1

## History
EC 3.3.2.9 created 2006 (EC 3.3.2.3 created 1978, modified 1999, part incorporated 2006), modified 2017

## References
Oesch F and Daly J. Solubilization, purification, and properties of a hepatic epoxide hydrase. Biochim Biophys Acta 227:692-7 (1971) PMID:4998715
Jakoby WB and Fjellstedt TA. Epoxidases. In: Boyer PD (ed). The Enzymes. 3rd ed. Vol. 7. New York: Academic Press; 1972. p. 199-212.
Oesch F. Mammalian epoxide hydrases: inducible enzymes catalysing the inactivation of carcinogenic and cytotoxic metabolites derived from aromatic and olefinic compounds. Xenobiotica 3:305-40 (1973) PMID:4584115
Oesch F. Purification and specificity of a human microsomal epoxide hydratase. Biochem J 139:77-88 (1974) PMID:4463951
Lu AY et al. Liver microsomal expoxide hydrase. Solubilization, purification, and characterization. J Biol Chem 250:8283-8 (1975) PMID:240858
Bellucci G et al. Kinetics and stereochemistry of the microsomal epoxide hydrolase-catalyzed hydrolysis of cis-stilbene oxides. Chirality 6:577-82 (1994) PMID:7986671
Fretland AJ and Omiecinski CJ. Epoxide hydrolases: biochemistry and molecular biology. Chem Biol Interact 129:41-59 (2000) PMID:11154734
Morisseau C and Hammock BD. Epoxide hydrolases: mechanisms, inhibitor designs, and biological roles. Annu Rev Pharmacol Toxicol 45:311-33 (2005) PMID:15822179
Newman JW et al. Epoxide hydrolases: their roles and interactions with lipid metabolism. Prog Lipid Res 44:1-51 (2005) PMID:15748653
Toselli F et al. Oxetane Substrates of Human Microsomal Epoxide Hydrolase. Drug Metab Dispos 45:966-973 (2017) PMID:28600384
